Curated chemical-gene interactions, Comparative Toxicogenomics Database
Organism: Mus musculus

Interactions in context:
- the compound affects the reaction [[LEP protein co-treated with LDLR protein] affects the expression of ACACA mRNA] (PMID 25554529)
- the compound affects the reaction [[LEP protein co-treated with LDLR protein] affects the expression of ACOX1 mRNA] (PMID 25554529)
- the compound affects the reaction [[LEP protein co-treated with LDLR protein] affects the expression of CAT mRNA] (PMID 25554529)
- the compound affects the reaction [[LEP protein co-treated with LDLR protein] affects the expression of CPT1A mRNA] (PMID 25554529)
- the compound affects the reaction [[LEP protein co-treated with LDLR protein] affects the expression of DGAT2 mRNA] (PMID 25554529)
- the compound affects the reaction [[LEP protein co-treated with LDLR protein] affects the expression of FASN mRNA] (PMID 25554529)
- the compound affects the reaction [[LEP protein co-treated with LDLR protein] affects the expression of FOXO1 mRNA] (PMID 25554529)
- the compound affects the reaction [[LEP protein co-treated with LDLR protein] affects the expression of G6PC1 mRNA] (PMID 25554529)
- the compound affects the reaction [[LEP protein co-treated with LDLR protein] affects the expression of GPAM mRNA] (PMID 25554529)
- the compound affects the reaction [[LEP protein co-treated with LDLR protein] affects the expression of INSR mRNA] (PMID 25554529)
- the compound affects the reaction [[LEP protein co-treated with LDLR protein] affects the expression of IRS1 mRNA] (PMID 25554529)
- the compound affects the reaction [[LEP protein co-treated with LDLR protein] affects the expression of IRS2 mRNA] (PMID 25554529)
- the compound affects the reaction [[LEP protein co-treated with LDLR protein] affects the expression of LIPC mRNA] (PMID 25554529)
- the compound affects the reaction [[LEP protein co-treated with LDLR protein] affects the expression of MTOR mRNA] (PMID 25554529)
- the compound affects the reaction [[LEP protein co-treated with LDLR protein] affects the expression of NFKB1 mRNA] (PMID 25554529)
- the compound affects the reaction [[LEP protein co-treated with LDLR protein] affects the expression of NFKBIA mRNA] (PMID 25554529)
- the compound affects the reaction [[LEP protein co-treated with LDLR protein] affects the expression of PCK1 mRNA] (PMID 25554529)
- the compound affects the reaction [[LEP protein co-treated with LDLR protein] affects the expression of PLIN2 mRNA] (PMID 25554529)
- the compound affects the reaction [[LEP protein co-treated with LDLR protein] affects the expression of PPARA mRNA] (PMID 25554529)
- the compound affects the reaction [[LEP protein co-treated with LDLR protein] affects the expression of PPARD mRNA] (PMID 25554529)
- the compound affects the reaction [[LEP protein co-treated with LDLR protein] affects the expression of PPARGC1A mRNA] (PMID 25554529)
- the compound affects the reaction [[LEP protein co-treated with LDLR protein] affects the expression of PPARG mRNA] (PMID 25554529)
- the compound affects the reaction [[LEP protein co-treated with LDLR protein] affects the expression of PRKAA1 mRNA] (PMID 25554529)
- the compound affects the reaction [[LEP protein co-treated with LDLR protein] affects the expression of SCD1 mRNA] (PMID 25554529)
- the compound affects the reaction [[LEP protein co-treated with LDLR protein] affects the expression of SIRT1 mRNA] (PMID 25554529)
- the compound affects the reaction [[LEP protein co-treated with LDLR protein] affects the expression of SLC27A1 mRNA] (PMID 25554529)
- the compound affects the reaction [[LEP protein co-treated with LDLR protein] affects the expression of SLC2A2 mRNA] (PMID 25554529)
- the compound affects the reaction [[LEP protein co-treated with LDLR protein] affects the expression of SOD2 mRNA] (PMID 25554529)

Effects on cell and tissue processes:
- [Dextran Sulfate affects diterpenoid metabolic process] which results in decreased abundance of the compound, in Testis (PMID 35093514)

Compound: steviol (MeSH C012042)
